PI-3065
Homo sapiens, Comparative Toxicogenomics Database, MeSH C000726939

PI-3065 results in decreased expression of protein:
- BCL2, BIRC5, CDH2, MCL1, VIM (PMID 36623716)

PI-3065 results in increased expression of protein:
- BAK1, BAX, CDH1, TP53 (PMID 36623716)

PI-3065 results in increased cleavage of protein:
- CASP3, PARP1 (PMID 36623716)

Interactions in context:
- BIRC5 protein inhibits the reaction [PI-3065 results in increased cleavage of CASP3 protein] (PMID 36623716)
- BIRC5 protein inhibits the reaction [PI-3065 results in increased cleavage of PARP1 protein] (PMID 36623716)
- benzyloxycarbonylvalyl-alanyl-aspartyl fluoromethyl ketone inhibits the reaction [PI-3065 results in increased cleavage of CASP3 protein] (PMID 36623716)
- sepantronium promotes the reaction [PI-3065 results in increased cleavage of CASP3 protein] (PMID 36623716)
- benzyloxycarbonylvalyl-alanyl-aspartyl fluoromethyl ketone inhibits the reaction [PI-3065 results in increased cleavage of PARP1 protein] (PMID 36623716)
- sepantronium promotes the reaction [PI-3065 results in increased cleavage of PARP1 protein] (PMID 36623716)

Effects on cell and tissue processes:
- BIRC5 protein inhibits the reaction [PI-3065 results in increased apoptotic process], in Hepatocytes, Cell Line, Tumor (PMID 36623716)
- PI-3065 results in increased apoptotic process, in Hep G2 Cells (PMID 36623716)
- PI-3065 results in increased apoptotic process, in Hepatocytes, Cell Line, Tumor (PMID 36623716)
- sepantronium promotes the reaction [PI-3065 results in increased apoptotic process], in Hepatocytes, Cell Line, Tumor (PMID 36623716)
- PI-3065 results in decreased cell population proliferation, in Hepatocytes, Cell Line, Tumor (PMID 36623716)
- benzyloxycarbonylvalyl-alanyl-aspartyl fluoromethyl ketone inhibits the reaction [PI-3065 results in decreased cellular metabolic process], in Hepatocytes, Cell Line, Tumor (PMID 36623716)
- PI-3065 results in decreased cellular metabolic process, in Hep G2 Cells (PMID 36623716)
- PI-3065 results in decreased cellular metabolic process, in Hepatocytes, Cell Line, Tumor (PMID 36623716)
- PI-3065 affects regulation of mitochondrial membrane potential, in Hepatocytes, Cell Line, Tumor, Mitochondria (PMID 36623716)
- PI-3065 results in increased release of cytochrome c from mitochondria, in Hepatocytes, Cell Line, Tumor, Mitochondria (PMID 36623716)
- PI-3065 results in decreased wound healing, spreading of cells, in Hepatocytes, Cell Line, Tumor (PMID 36623716)
